GPI anchorage pathway
Comparative Analysis of Protein Glycosylation Pathways in Humans and the Fungal Pathogen Candida albicans . Iván Martínez-Duncker, et al. Int J Microbiol. 2014;2014:267497. PMC4106090, F3

The GPI anchorage pathway. GPIs are glycolopids that act as a membrane anchor for many cell surface proteins and are composed of an inositol molecule that is sequentially modified in the ER with a Man3GlcN glycan and phosphoethanolamine groups. Numbers show sequential steps for the synthesis of a Man3GlcN glycan bearing GPI. A GPI-transamidase complex acts upon the phosphoethanolamine group linked to the terminal mannose to add the surface protein. The C. albicans Smp3 adds a fourth mannose residue that is essential for protein transfer; but in humans it is not essential for transamidation and its expression appears to be restricted to brain and colon.

Possible Homo sapiens genes, matched automatically to the figure's text: PIGO, PIGF, PIGG, PIGM, PIGN, PIGL, PIGH, PIGQ, ERI1, PIGW
